Type: antibody, approved drug

Targets:
colony stimulating factor 1 receptor [CSF1R] (antibody, binding; pKd 8.7; human)
colony stimulating factor 1 receptor [CSF1R] (antibody, binding; pKd 11.0; human)

Ligand: axatilimab